4-methylumbelliferyl-galactopyranoside
Homo sapiens, Comparative Toxicogenomics Database, MeSH C026845

4-methylumbelliferyl-galactopyranoside analog results in decreased activity of protein:
- CA12, CA9 (PMID 22077347)
